Relations of Homo sapiens SOX8 in PhosphoSitePlus, through Pathway Commons

SOX8 has its phosphorylation controlled by AURKA [PMID 32550913].